MNXR116919: reaction in the MetaNetX namespace

Reaction: 1-(methylsulfanyl)-5-aci-nitropentane + an oxidized flavin + H2O = (E)-5-(methylsulfanyl)pentanal oxime + a reduced flavin + O2
Not balanced or not checked.
Compounds:
- 1-(methylsulfanyl)-5-aci-nitropentane (MNXM1104995; metacycM:CPD-12392), C6H13NO2S, charge 0, SMILES CSCCCC/C=[N+](\[O-])O
- an oxidized flavin (MNXM729100; chebi:60531), C12H8N4O2*, charge -1, SMILES [*]N1C2=CC(C)=C(C)C=C2N=C2C(=O)[N-]C(=O)N=C21
- H2O (WATER; mnx:WATER), H2O, charge 0, SMILES [H]O[H]
- (E)-5-(methylsulfanyl)pentanal oxime (MNXM3510; chebi:134682), C6H13NOS, charge 0, SMILES CSCCCC/C=N/O
- a reduced flavin (MNXM728238; chebi:62787), C12H11N4O2*, charge 0, SMILES [*]N1C2=CC(C)=C(C)C=C2NC2=C1NC(=O)NC2=O
- O2 (MNXM735438; chebi:15379), O2, charge 0, SMILES O=O

The same reaction in each source database:
- MetaCyc RXN-11415: (E)-5-(methylsulfanyl)pentanal oxime + dioxygen + a reduced [NADPH-hemoprotein reductase] => 1-(methylsulfanyl)-5-aci-nitropentane + an oxidized [NADPH-hemoprotein reductase] + H2O
